Inositol phosphate metabolism in Zea mays
Subsystem of Published model iRS1563, a genome-scale metabolic model of Zea mays. It holds 11 reactions and 10 genes.
The model file names no subsystems; reactions are grouped by the subsystem or pathway that their identifiers have in BiGG, VMH, KEGG or MetaCyc, so a group may be only a fragment of its pathway.

1. 1D-myo-Inositol 1-phosphate phosphohydrolase
   H2O + Inositol 1-phosphate <-> Orthophosphate + myo-Inositol  (cytoplasm)
   Genes: LOC100193279 [GRMZM2G173192]

2. CDP-diacylglycerol:myo-inositol 3-phosphatidyltransferase
   myo-Inositol + CDP-diacylglycerol -> CMP + H+ + 1-Phosphatidyl-D-myo-inositol  (cytoplasm)
   Genes: LOC100286111 [GRMZM2G168281]

3. ATP:1-Phosphatidyl-1D-myo-inositol 4-phosphotransferase
   ATP + 1-Phosphatidyl-D-myo-inositol <-> ADP + 2 H+ + 1-Phosphatidyl-1D-myo-inositol 4-phosphate  (cytoplasm)
   Genes: GRMZM2G410515

4. ATP:1-phosphatidyl-1D-myo-inositol 3-phosphotransferase
   ATP + 1-Phosphatidyl-D-myo-inositol -> ADP + 2 H+ + 1-Phosphatidyl-1D-myo-inositol 3-phosphate  (cytoplasm)

5. D-myo-Inositol 1,3,4-trisphosphate 1-phosphohydrolase
   H2O + 1D-myo-Inositol 1,3,4-trisphosphate -> Orthophosphate + D-myo-Inositol 3,4-bisphosphate  (cytoplasm)
   Genes: GRMZM2G062056

6. Phosphatidylinositol-3,4,5-trisphosphate 3-phosphohydrolase
   H2O + Phosphatidylinositol-3,4,5-trisphosphate -> Orthophosphate + 1-Phosphatidyl-D-myo-inositol 4,5-bisphosphate  (cytoplasm)
   Genes: LOC100283993 [GRMZM2G020295]

7. 1-Phosphatidyl-1D-myo-inositol-4,5-bisphosphate inositoltrisphosphohydrolase
   H2O + 1-Phosphatidyl-D-myo-inositol 4,5-bisphosphate <-> H+ + 1,2-Diacyl-sn-glycerol + D-myo-Inositol 1,4,5-trisphosphate  (cytoplasm)
   Genes: AC196475.3_FG004 [AC196475_DOT_3_FG004]

8. 1-Phosphatidyl-D-myo-inositol inositolphosphohydrolase
   H+ + 1,2-Diacyl-sn-glycerol + Inositol 1-phosphate -> H2O + 1-Phosphatidyl-D-myo-inositol  (cytoplasm)
   Genes: LOC100191562 [GRMZM2G065635]

9. D-myo-Inositol-1,4,5-trisphosphate 5-phosphohydrolase
   H2O + D-myo-Inositol 1,4,5-trisphosphate <-> Orthophosphate + 1D-myo-Inositol 1,4-bisphosphate  (cytoplasm)
   Genes: LOC100283509 [GRMZM2G174675]

10. D-myo-Inositol-1,4-bisphosphate 1-phosphohydrolase
   H2O + 1D-myo-Inositol 1,4-bisphosphate -> Orthophosphate + myo-Inositol 4-phosphate  (cytoplasm)
   Genes: LOC100280714 [GRMZM2G022563]

11. 1D-myo-Inositol 4-phosphate phosphohydrolase
   H2O + myo-Inositol 4-phosphate -> Orthophosphate + myo-Inositol  (cytoplasm)
   Genes: LOC100274311 [GRMZM2G001898]

Genes: LOC100193279, LOC100274311, LOC100286111, LOC100191562, GRMZM2G410515, LOC100280714, LOC100283509, GRMZM2G062056, AC196475.3_FG004, LOC100283993